assimilatory sulfate reduction I

Organism: Saccharomyces cerevisiae S288C
Source: YeastPathways SGD 22.5

Identifier: SO4ASSIM-PWY
Pathway class: Assimilatory Sulfate Reduction
Part of: superpathway of sulfur amino acid biosynthesis (Saccharomyces cerevisiae)
Sub-pathways: sulfate activation (for sulfonation)
Linked pathways: hydrogen sulfide -> L-homocysteine biosynthesis

Reactions in order:
[sulfate activation (for sulfonation)]
1. H+ + sulfate + ATP <=> adenosine 5'-phosphosulfate + diphosphate (EC 2.7.7.4; SULFATE-ADENYLYLTRANS-RXN)
   enzyme: sulfate adenylyltransferase, encoded by MET3 (YJR010W); cofactors: Mg2+; inhibited by adenosine 5'-phosphosulfate (allosteric), AMP (competitive), hydrogen sulfide; evidence: experimental. Note: Sulfate adenylyltransferase catalyzes the first reaction in the yeast sulfate assimilation pathway. This is the first of two sequential sulfate activation reactions. [PMID 9409150, 4582048]
2. adenosine 5'-phosphosulfate + ATP => H+ + 3'-phosphoadenylyl-sulfate + ADP (EC 2.7.1.25; ADENYLYLSULFKIN-RXN)
   enzyme: adenylylsulfate kinase, encoded by MET14 (YKL001C); evidence: experimental
3. 3'-phosphoadenylyl-sulfate + a reduced thioredoxin => adenosine 3',5'-bisphosphate + sulfite + an oxidized thioredoxin + 2 H+ (EC 1.8.4.8; 1.8.4.8-RXN)
   enzyme: phosphoadenosine phosphosulfate reductase, encoded by MET16 (YPR167C); evidence: experimental, PMID 3060034
4. 5 H+ + sulfite + 3 NADPH => 3 H2O + 3 NADP+ + hydrogen sulfide (EC 1.8.1.2; SULFITE-REDUCT-RXN)
   enzyme: sulfite reductase, encoded by MET10 (YFR030W) + MET5 (YJR137C); cofactors: FAD, FMN, siroheme, an iron-sulfur cluster; inhibited by hydrogen sulfide (noncompetitive), NADP+ (competitive); evidence: experimental

Genes (8): MET3, MET14, MET16, MET10, MET5, TRX1, TRX2, TRX3
